Phospholipid metabolism in Parvibaculum lavamentivorans (strain DS-1 / DSM 13023 / NCIMB 13966)

Class: Lipid metabolism

Member: Phosphate acyltransferase, gene plsX (Plav_2922), UniProt A7HX96, EC 2.3.1.274
  a fatty acyl-[ACP] + phosphate = an acyl phosphate + holo-[ACP] [RHEA:42292]
  Location: Cytoplasm
  Evidence for the pathway: by sequence model
